MNXR95963: Arsenate transporter

Reaction: arsenate (MNXM1137656) [side 1] = arsenate (MNXM1137656) [side 2]
Mass and charge balanced. Transport between compartments.
Compounds:
- arsenate (MNXM1137656; chebi:48597), HAsO4, charge -2, SMILES [H]O[As](=O)([O-])[O-]

The same reaction in each source database:
- BiGG ARSNAt1 (Arsenate transporter): Arsenate AsHO4 [extracellular] = Arsenate AsHO4 [cytosol]
- BiGG ASO4t (Arsenate transporter): Arsenate [extracellular] = Arsenate [cytosol]
- BiGG ASO4tex (Arsenate transporter (extracellular to periplasm)): Arsenate [periplasm] = Arsenate [extracellular]
- BiGG EX_arsna_e (Arsenate exchange): Arsenate AsHO4 [model boundary] = Arsenate AsHO4 [extracellular]
- BiGG EX_aso4_e (Arsenate exchange): Arsenate [model boundary] = Arsenate [extracellular]
- SABIO-RK 14472: Arsenate [inside] <=> Arsenate [outside]
- ModelSEED rxn05506 (Arsenate transporter; ARSNAt1): Arsenate [inside] = Arsenate [outside]
- VMH ASO4t: arsenate [extracellular] => arsenate [cytosol]
- VMH ASO4tex: arsenate [extracellular] => arsenate [periplasm]
- VMH ASO4tpp: arsenate [periplasm] => arsenate [cytosol]
